D-mannitol, 1-(dihydrogenphosphate) (cpd27436) in ModelSEED biochemistry

formula C6H13O9P, charge -2, mass 262.0; SMILES O=P([O-])([O-])OC[C@@H](O)[C@@H](O)[C@H](O)[C@H](O)CO; InChIKey GACTWZZMVMUKNG-KVTDHHQDSA-L

Synonyms: 1-O-phosphonato-D-mannitol; D-Mannitol 1-phosphate; D-mannitol 1-phosphate; D-mannitol 1-phosphate dianion; D-mannitol-1-phosphate; D-mannitol-6-phosphate; mannitol-1-P; mannitol-1-phosphate

KEGG C00644; MetaCyc MANNITOL-1P; ChEBI 61381; BiGG mnl1p

Formed in:
- Phosphoenolpyruvate [inside] + D-Mannitol [outside] => Pyruvate [inside] + D-mannitol, 1-(dihydrogenphosphate) [inside] (rxn05617)
- D-Mannitol + Protein N-pros-phosphohistidine <=> Protein histidine + D-mannitol, 1-(dihydrogenphosphate) (rxn06224, EC 2.7.1.69)
- H+ [inside] + D-Mannitol [outside] + PTSH-PHOSPHORYLATED [inside] <=> D-mannitol, 1-(dihydrogenphosphate) [inside] + Protein-Histidines [inside] (rxn44889, EC 2.7.1.197)
- D-Mannitol [outside] + N(pros)-phospho-L-histidyl-[protein] [inside] <=> D-mannitol, 1-(dihydrogenphosphate) [inside] + L-histidyl-[protein] [inside] (rxn50180)
Consumed in:
- NAD + D-mannitol, 1-(dihydrogenphosphate) <=> NADH + H+ + D-fructose-6-phosphate (rxn00546, EC 1.1.1.17)
- NADP + D-mannitol, 1-(dihydrogenphosphate) <=> NADPH + H+ + D-mannose-6-phosphate (rxn01328, EC 1.1.1.224)
- H2O + D-mannitol, 1-(dihydrogenphosphate) => Phosphate + D-Mannitol (rxn01560, EC 3.1.3.22)
- NAD + D-mannitol, 1-(dihydrogenphosphate) => H2O + NADH + D-fructose-6-phosphate (rxn13142)
- NAD + D-mannitol, 1-(dihydrogenphosphate) <=> NADH + H+ + beta-D-Fructose 6-phosphate (rxn20181, EC 1.1.1.17)
- D-mannitol, 1-(dihydrogenphosphate) + NAD-P-OR-NOP <=> H+ + beta-D-Fructose 6-phosphate + NADH-P-OR-NOP (rxn21895, EC 1.1.1.-)
- NADP + D-mannitol, 1-(dihydrogenphosphate) <=> NADPH + H+ + beta-D-Fructose 6-phosphate (rxn37081, EC 1.1.1.-)